Target: SLC35A2
Organism: Homo sapiens
Identifier: P78381
Protein name: UDP-galactose translocator

Regulation collected from pathway and interaction resources:
1. FOXP3 (Forkhead box protein P3) regulates transcription of SLC35A2 [HTRIdb; PMID 20554955]
2. Binding partners, no direction known: MDFI [HPRD, SPIKE; PMID 16189514, 16713569]; PLSCR1 [HPRD, SPIKE; PMID 16189514, 16713569]

Intercellular roles and location: intracellular, receptor, transmembrane